1-(11Z,14Z,17Z-eicosatrienoyl)-2-(9Z,12Z,15Z-octadecatrienoyl)-sn-glycero-3-phosphocholine (cpd25214) in ModelSEED biochemistry

formula C46H80NO8P, charge 0, mass 805.0; SMILES CC/C=C\C/C=C\C/C=C\CCCCCCCCCC(=O)OC[C@H](COP(=O)([O-])OCC[N+](C)(C)C)OC(=O)CCCCCCC/C=C\C/C=C\C/C=C\CC; InChIKey PWCBSNVQOHXBDW-FBSLEJPXSA-N

Synonyms: 1-(11Z,14Z,17Z-icosatrienoyl)-2-(9Z,12Z,15Z-octadecatrienoyl)-sn-glycero-3-phosphocholine; 1-20:3-2-18:3-phosphatidylcholine; 20:3-18:3-PC; phosphatidylcholine (1-20:3-2-18:3)

MetaCyc CPD-8377

Formed in:
- H2O [inside] + ATP [inside] + 1-(11Z,14Z,17Z-eicosatrienoyl)-2-(9Z,12Z,15Z-octadecatrienoyl)-sn-glycero-3-phosphocholine [inside] => ADP [inside] + Phosphate [inside] + H+ [inside] + 1-(11Z,14Z,17Z-eicosatrienoyl)-2-(9Z,12Z,15Z-octadecatrienoyl)-sn-glycero-3-phosphocholine [outside] (rxn18305, EC 3.6.3.1)